SLC7A1 (solute carrier family 7 (cationic amino acid transporter, y+ system), member 1)
Signalling relations curated in SPIKE. Organism: Homo sapiens.

Upstream: MIR122 inhibits (-) SLC7A1. Luciferase activity assay [Tsai 2009, PMID 19296470]
Upstream: EIF2AK3 activates (+) SLC7A1 by indirect. Translational regulation by e2f alph sununit phosphrylation, that is in the oposite direction of the general inhibition of translation caused by this specific phosphorylation. [Hamanaka 2009, PMID 19029953]